FatR regulon
Oenococcus oeni PSU-1, RegPrecise 3

Biological process: Toxic fatty acid stress response
Effector: Oleate; Gamma-linolenic acid; Linoleate; Phytanate
Regulator family: TetR
Regulator locus tag: OEOE_0179
Regulog: FatR - Lactobacillaceae
Regulator type: Transcription factor
Regulation mode: repressor
Size: 3 genes in 3 operons
Method: comparative genomics reconstruction; positions are relative to the first gene's start codon

Regulated operons:
Operon COG1511
  Site: GAATGATTGTTCATTC at -54 (score 6.2)
  COG1511 (OEOE_0180): Predicted membrane protein
Operon PF06100
  Site: GAATGAATATTCATTC at -40 (score 6.4)
  PF06100 (OEOE_1715): Predicted oxidoreductase
Operon fatR
  Site: GAATGAATAATCATTC at -33 (score 6.2)
  fatR (OEOE_0179): Predicted transport transcriptional regulator FatR, TetR family
